syringaldehyde (cpd28926) in ModelSEED biochemistry

formula C9H10O4, charge 0, mass 182.0

Formed in:
- syringaldehyde [inside] <=> syringaldehyde [outside] (rxn39151)